MNXR161631: Phospholipid: diacylglycerol acyltransferase (14:0/20:5(5Z,8Z,11Z,14Z,17Z)/20:5(5Z,8Z,11Z,14Z,17Z))

Reaction: 1,2-Diacyl-sn-glycerol(14:0/20:5(5Z,8Z,11Z,14Z,17Z)) (MNXM1091508) + Phosphatidylcholine(18:0/20:5(5Z,8Z,11Z,14Z,17Z)) (MNXM1093759) = 1-18:0-2-lysophosphatidylcholine (MNXM1091651) + Triacylglycerol (14:0/20:5(5Z,8Z,11Z,14Z,17Z)/20:5(5Z,8Z,11Z,14Z,17Z)) (MNXM1094169)
Not balanced or not checked.

The same reaction in each source database:
- BiGG PLDAGAT_MYRS_EPA_EPA_PC_4_c (Phospholipid: diacylglycerol acyltransferase (14:0/20:5(5Z,8Z,11Z,14Z,17Z)/20:5(5Z,8Z,11Z,14Z,17Z))): 1-18:0-2-lysophosphatidylcholine + Triacylglycerol (14:0/20:5(5Z,8Z,11Z,14Z,17Z)/20:5(5Z,8Z,11Z,14Z,17Z)) = 1,2-Diacyl-sn-glycerol(14:0/20:5(5Z,8Z,11Z,14Z,17Z)) + Phosphatidylcholine(18:0/20:5(5Z,8Z,11Z,14Z,17Z))
